Organism: Saccharolobus islandicus (strain M.14.25 / Kamchatka #1) (Sulfolobus islandicus)

Sub-pathway: pyruvate from D-glyceraldehyde 3-phosphate
Step 1 of 5: Glyceraldehyde-3-phosphate dehydrogenase, gene gap (M1425_1581), UniProt C3MWN0, EC 1.2.1.59
  D-glyceraldehyde 3-phosphate + phosphate + NADP(+) = (2R)-3-phospho-glyceroyl phosphate + NADPH + H(+) [RHEA:10296]
  D-glyceraldehyde 3-phosphate + phosphate + NAD(+) = (2R)-3-phospho-glyceroyl phosphate + NADH + H(+) [RHEA:10300]
  Location: Cytoplasm
  Evidence for the pathway: by sequence model
Step 3 of 5: 2,3-bisphosphoglycerate-independent phosphoglycerate mutase, gene apgM (M1425_1687), UniProt C3MWY6, EC 5.4.2.12
  (2R)-2-phosphoglycerate = (2R)-3-phosphoglycerate [RHEA:15901]
  Function: Catalyzes the interconversion of 2-phosphoglycerate and 3-phosphoglycerate.
  Evidence for the pathway: by sequence model
Step 4 of 5: Enolase, gene eno (M1425_1308), UniProt C3MUV2, EC 4.2.1.11
  (2R)-2-phosphoglycerate = phosphoenolpyruvate + H2O [RHEA:10164]
  Cofactors: Mg(2+)
  Location: Cytoplasm. Secreted. Cell surface
  Function: Catalyzes the reversible conversion of 2-phosphoglycerate (2-PG) into phosphoenolpyruvate (PEP). It is essential for the degradation of carbohydrates via glycolysis.
  Evidence for the pathway: by sequence model

Pathway: glycolysis (carbohydrate degradation) in Saccharolobus islandicus (strain M.14.25 / Kamchatka #1) (Sulfolobus islandicus).
